SynGO synapse annotation of Ap2a2
GO-CAM causal activity model. Organism: Mus musculus.
Rationale: Figure 3: In hippocampal neurons from AP-2u (gene Ap2m1) knockout mice, the ablated expression of the AP-2 complex was shown to result in defective endocytosis of VGLUT1-labeled synaptic vesicles (SV). While no comparable data is available for the alpha-adaptin subunits of the clathrin adaptor AP-2, it has been shown that; - AP2A is involved in SV endocytosis in C.elegans (PMID:23482940) and Drosophila (PMID:9118220) - AP2A1 and AP2A2 are both abundant in mammalian synaptic vesicles (PMID:33376223) Taken together, we here annotate AP2A2 as involved in synaptic vesicle endocytosis. Experimental description: Result text; "We conditionally ablated AP-2 expression by tamoxifen induction of Cre recombinase in hippocampal neurons from Ap2m1lox/lox mice crossed with"
Gene products: Ap2a2

Annotated activities:
1. activity of Ap2a2 [author statement without traceable support, cell-based assay, genetically encoded fluorescent electrophysiology assay, knockout: PMID 35014951]
   part of: synaptic vesicle endocytosis [PMID 35014951]